Organism: Aspergillus fumigatus (strain CBS 144.89 / FGSC A1163 / CEA10) (Neosartorya fumigata)

Sub-pathway: D-xylulose 5-phosphate from L-arabinose (fungal route)
Step 4 of 5: Probable D-xylulose reductase A, gene xdhA, UniProt B0YC65, EC 1.1.1.9
  xylitol + NAD(+) = D-xylulose + NADH + H(+) [RHEA:20433]
  Cofactors: Zn(2+)

Pathway: L-arabinose degradation via L-arabinitol (carbohydrate degradation) in Aspergillus fumigatus (strain CBS 144.89 / FGSC A1163 / CEA10) (Neosartorya fumigata).
